Relations of Homo sapiens OR51F2 in Comparative Toxicogenomics Database, through Pathway Commons
This database curates links between chemicals and genes. Its gene-to-gene pairs are inferred by rule, often only because both genes are linked to the same chemical, so the cited papers may not show a direct effect.

OR51F2 is affected by CGP 52608 [PMID 28238834]; Resveratrol [PMID 23557933]; benzo[a]pyrene [PMID 27901495].
OR51F2 is in a complex with RORA.